Pathway figure: The pathway of 1,25-(OH)2D3synthesis begins in the skin with UV-B-induced previtamin D3 production and ends with the production of the inactive end product calcitroic acid
Paper: The potential role of vitamin D in the progression of benign and malignant melanocytic neoplasms. Joel Pinczewski, et al. Exp Dermatol. ;19(10):860-864. PMC2947742, F1

Caption: The pathway of 1,25-(OH)2D3synthesis begins in the skin with UV-B-induced previtamin D3 production and ends with the production of the inactive end product calcitroic acid. The figure demonstrates how changes in synthetic (green) and degradative enzymes (red) might affect 1,25-(OH)2D3 levels.
